MYC2-mediated dynamic transcriptional regulation of the JA signaling pathway
Robustness in jasmonate signaling: mechanisms of concerted regulation and implications for crop improvement. Ke Zhou, et al. aBIOTECH. 2025 Dec;6(4). PMC12647438, F2

MYC2-mediated dynamic transcriptional regulation of the JA signaling pathway. A Activation of MYC2-mediated the JA signaling pathway. In the absence of bioactive jasmonate JA-Ile, JAZ proteins interact with MYC2 and are recruited to the promoter regions of MYC2 target genes, thereby inhibiting MYC2’s transcriptional activity through various adaptor proteins and co-repressors, including NINJA, TPL, and epigenetic-modifying enzymes. When JA-Ile is present, JA facilitates the interaction between COI1 and JAZ, leading to JAZ degradation via the ubiquitin–proteasome system. At the activation stage, JAZ degradation enhances the interaction between MYC2 and MED25, which in turn recruits RNA Polymerase II (Pol II) and coactivators (e.g., HAC1 and LUH) to the promoters of MYC2 target genes, thereby activating JA-responsive gene expression. B Feedback regulation of MYC2-mediated the JA signaling pathway. Many MYC2-targeted jasmonate-responsive genes encode components that attenuate the JA signaling pathway through negative feedback mechanisms. These include: the inhibitory receptor SYR2, which competes with SYR1 for binding to co-receptor SERKs in a ligand-concentration-dependent manner; JA-Ile catabolic enzymes, which turnover JA-Ile to attenuate JA responses; newly synthesized JAZ proteins, which restore the repression of target transcription factors; and JAM transcription factors, which compete with MYC2 for binding to G-box motifs and interact with JAZ to suppress JA-responsive gene expression. Abbreviations: TOPLESS (TPL), novel integrator of JAZ (NINJA), polycomb repressive complex 2 (PRC2), histone deacetylase (HDAC), like heterochromatin protein 1 LHP1, coronatine insensitive 1 (COI1), jasmonate-associated myc2-like (JAZ), RNA polymerase II (Pol II), systemin receptor 1 (SYR1) and SYR2, somatic embryogenesis receptor kinase (SERK), LEUNIG_HOMOLOG (LUH), histone acetyltransferase1 (HAC1), jasmonate-associated MYC2-like (JAM), plasma membrane (PM), ubiquitylation (Ub), H3K9ac (ac), H3K27me3 (me)
